Reaction catalysed:
- sn-glycerol 3-phosphate(out) + ATP + H2O = sn-glycerol 3-phosphate(in) + ADP + phosphate + H(+)
Rhea reactions: sn-glycerol 3-phosphate(out) + ATP + H2O = sn-glycerol 3-phosphate(in) + ADP + phosphate + H(+) (RHEA:21668)

Swiss-Prot proteins (72 in 66 organisms):
- Agrobacterium fabrum (strain C58 / ATCC 33970) (Agrobacterium tumefaciens (strain C58)): ugpC1 (Q8UII7), ugpC2 (Q8UBB7), ugpC3 (Q8UB29)
- Bartonella bacilliformis (strain ATCC 35685 / KC583 / Herrer 020/F12,63): ugpC (A1URR2)
- Bartonella henselae (strain ATCC 49882 / DSM 28221 / CCUG 30454 / Houston 1) (Rochalimaea henselae): ugpC (Q6G5J0)
- Bartonella quintana (strain Toulouse) (Rochalimaea quintana): ugpC (Q6G194)
- Bordetella avium (strain 197N): ugpC (Q2L0H5)
- Bordetella bronchiseptica (strain ATCC BAA-588 / NCTC 13252 / RB50) (Alcaligenes bronchisepticus): ugpC (Q7WID6)
- Bordetella parapertussis (strain 12822 / ATCC BAA-587 / NCTC 13253): ugpC (Q7W6G5)
- Bordetella pertussis (strain Tohama I / ATCC BAA-589 / NCTC 13251): ugpC (Q7VYN2)
- Bradyrhizobium diazoefficiens (strain JCM 10833 / BCRC 13528 / IAM 13628 / NBRC 14792 / USDA 110): ugpC (Q89WG0)
- Brucella abortus (strain 2308): ugpC (Q2YKR8)
- Brucella abortus biovar 1 (strain 9-941): ugpC (Q578E9)
- Brucella melitensis biotype 1 (strain ATCC 23456 / CCUG 17765 / NCTC 10094 / 16M): ugpC (Q8YCB1)
- Brucella suis biovar 1 (strain 1330): ugpC (Q8FW07)
- Burkholderia ambifaria (strain ATCC BAA-244 / DSM 16087 / CCUG 44356 / LMG 19182 / AMMD) (Burkholderia cepacia (strain AMMD)): ugpC (Q0BIZ6)
- Burkholderia cenocepacia (strain HI2424): ugpC (A0K3S5)
- Burkholderia lata (strain ATCC 17760 / DSM 23089 / LMG 22485 / NCIMB 9086 / R18194 / 383): ugpC (Q39KB9)
- Burkholderia mallei (strain ATCC 23344): ugpC (Q62GB4)
- Burkholderia orbicola (strain AU 1054): ugpC (Q1BRZ8)
- Burkholderia pseudomallei (strain 1710b): ugpC (Q3JMW7)
- Burkholderia pseudomallei (strain K96243): ugpC (Q63Q62)
- Burkholderia thailandensis (strain ATCC 700388 / DSM 13276 / CCUG 48851 / CIP 106301 / E264): ugpC (Q2SU77)
- Cereibacter sphaeroides (strain ATCC 17023 / DSM 158 / JCM 6121 / CCUG 31486 / LMG 2827 / NBRC 12203 / NCIMB 8253 / ATH 2.4.1.) (Rhodobacter sphaeroides): ugpC (Q3IX40)
- Cereibacter sphaeroides (strain ATCC 17029 / ATH 2.4.9) (Rhodobacter sphaeroides): ugpC (A3PRY1)
- Chromobacterium violaceum (strain ATCC 12472 / DSM 30191 / JCM 1249 / CCUG 213 / NBRC 12614 / NCIMB 9131 / NCTC 9757 / MK): ugpC (Q7NRX5)
- Chromohalobacter israelensis (strain ATCC BAA-138 / DSM 3043 / CIP 106854 / NCIMB 13768 / 1H11) (Chromohalobacter salexigens): ugpC (Q1QTX6)
- Cupriavidus metallidurans (strain ATCC 43123 / DSM 2839 / NBRC 102507 / CH34) (Ralstonia metallidurans): ugpC (Q1LLP5)
- Cupriavidus necator (strain ATCC 17699 / DSM 428 / KCTC 22496 / NCIMB 10442 / H16 / Stanier 337) (Ralstonia eutropha): ugpC (Q0K998)
- Cupriavidus pinatubonensis (strain JMP 134 / LMG 1197) (Cupriavidus necator (strain JMP 134)): ugpC (Q46ZM0)
- Escherichia coli (strain K12): ugpC (P10907)
- Escherichia coli (strain UTI89 / UPEC): ugpC (Q1R5H8)
- Escherichia coli O157:H7: ugpC (Q8X6U5)
- Escherichia coli O1:K1 / APEC: ugpC (A1AGY1)
- Escherichia coli O6:H1 (strain CFT073 / ATCC 700928 / UPEC): ugpC (Q8FCQ2)
- Escherichia coli O6:K15:H31 (strain 536 / UPEC): ugpC (Q0TC10)
- Jannaschia sp. (strain CCS1): ugpC (Q28QL7)
- Mesorhizobium japonicum (strain LMG 29417 / CECT 9101 / MAFF 303099) (Mesorhizobium loti (strain MAFF 303099)): ugpC (Q98G42)
- Paraburkholderia xenovorans (strain LB400): ugpC (Q13TV1)
- Paracoccus denitrificans (strain Pd 1222): ugpC (A1B9Q7)
- Pectobacterium atrosepticum (strain SCRI 1043 / ATCC BAA-672) (Erwinia carotovora subsp. atroseptica): ugpC (Q6CZ34)
- Psychromonas ingrahamii (strain DSM 17664 / CCUG 51855 / 37): ugpC (A1SWH9)
- Ralstonia nicotianae (strain ATCC BAA-1114 / GMI1000) (Ralstonia solanacearum): ugpC (Q8XZX8)
- Rhizobium etli (strain ATCC 51251 / DSM 11541 / JCM 21823 / NBRC 15573 / CFN 42): ugpC1 (Q2K6L3), ugpC2 (Q2K4V4), ugpC3 (Q2K1C8)
- Rhizobium johnstonii (strain DSM 114642 / LMG 32736 / 3841) (Rhizobium leguminosarum bv. viciae): ugpC1 (Q1MCN6), ugpC2 (Q1M8R6), ugpC3 (Q1M589)
- Rhizobium meliloti (strain 1021) (Ensifer meliloti) (Sinorhizobium meliloti): ugpC (Q92WD6)
- Rhodopseudomonas palustris (strain ATCC BAA-98 / CGA009): ugpC (Q6NDQ0)
- Rhodopseudomonas palustris (strain BisA53): ugpC (Q07UI9)
- Rhodopseudomonas palustris (strain BisB18): ugpC (Q21CA3)
- Rhodopseudomonas palustris (strain BisB5): ugpC (Q13ER6)
- Rhodopseudomonas palustris (strain HaA2): ugpC (Q2J2E9)
- Roseobacter denitrificans (strain ATCC 33942 / OCh 114) (Erythrobacter sp. (strain OCh 114)) (Roseobacter denitrificans): ugpC (Q164Y5)
- Ruegeria pomeroyi (strain ATCC 700808 / DSM 15171 / DSS-3) (Silicibacter pomeroyi): ugpC (Q5LX21)
- Ruegeria sp. (strain TM1040) (Silicibacter sp.): ugpC (Q1GID1)
- Salmonella choleraesuis (strain SC-B67): ugpC (Q57IS3)
- Salmonella paratyphi A (strain ATCC 9150 / SARB42): ugpC (Q5PJL1)
- Salmonella typhi: ugpC (Q8Z245)
- Salmonella typhimurium (strain LT2 / SGSC1412 / ATCC 700720): ugpC (Q8ZLF4)
- Shigella boydii serotype 4 (strain Sb227): ugpC (Q31VH5)
- Shigella sonnei (strain Ss046): ugpC (Q3YW77)
- Vibrio cholerae serotype O1 (strain ATCC 39315 / El Tor Inaba N16961): ugpC (Q9KRT4)
- Vibrio vulnificus (strain CMCP6): ugpC (Q8D954)
- Vibrio vulnificus (strain YJ016): ugpC (Q7MLB8)
- Yersinia enterocolitica serotype O:8 / biotype 1B (strain NCTC 13174 / 8081): ugpC (A1JIE0)
- Yersinia pestis: ugpC (Q74R28)
- Yersinia pestis bv. Antiqua (strain Antiqua): ugpC (Q1CBH2)
- Yersinia pestis bv. Antiqua (strain Nepal516): ugpC (Q1CNC6)
- Yersinia pseudotuberculosis serotype I (strain IP32953): ugpC (Q66FU4)

This is EC 7.6.2.10, ABC-type glycerol 3-phosphate transporter.
Other names: glycerol-3-phosphate ABC transporter; glycerol-3-phosphate-transporting ATPase
Class: Translocases (EC 7.-.-.-) > Catalysing the translocation of other compounds (EC 7.6.-.-) > Linked to the hydrolysis of a nucleoside triphosphate (EC 7.6.2.-)
Comments:
- An ATP-binding cassette (ABC) type transporter, characterized by the presence of two similar ATP-binding domains/proteins and two integral membrane domains/proteins.
- Does not undergo phosphorylation during the transport process.
- A bacterial enzyme that interacts with an extracytoplasmic substrate binding protein and mediates the high affinity uptake of glycerol 3-phosphate and various glycerophosphodiesters.
- Formerly EC 3.6.3.20.
